Type: protein
Organism: Homo sapiens

Curated causal relations that act on it:
1. PLK1 (Serine/threonine-protein kinase PLK1) up-regulates the activity of [this protein] by phosphorylation.
  Evidence (PMID 30611117; Homo sapiens): In summary, our results identify [this protein] as a platform to directly relay the activities of Plk1 and Mst2 to Nek2A activation at centrosomes through phospho-Nek2A-assistant [this protein] phosphorylation by Plk1 at the onset of mitosis. Plk1 Heavily Phosphorylates the Nek2A-Binding Domain in [this protein] at Centrosomes in Late G2.

Regulated entity: CEP85
Identifier: Q6P2H3
Protein name: Centrosomal protein of 85 kDa